RHEA:11224: D-alanine--D-alanine ligase (part 1 of 2)

Enzyme classification: EC 6.3.2.4, D-alanine--D-alanine ligase
Equation: 2 D-alanine + ATP = D-alanyl-D-alanine + ADP + phosphate + H(+)
Left side:
- 2 x D-alanine [D-alanine zwitterion]: CHEBI:57416; formula C3H7NO2, charge 0; SMILES C[C@@H]([NH3+])C(=O)[O-]
- ATP [ATP(4−)]: CHEBI:30616; formula C10H12N5O13P3, charge -4; SMILES Nc1ncnc2c1ncn2[C@@H]1O[C@H](COP(=O)([O-])OP(=O)([O-])OP(=O)([O-])[O-])[C@@H](O)[C@H]1O
Right side:
- D-alanyl-D-alanine [D-alanyl-D-alanine zwitterion]: CHEBI:57822; formula C6H12N2O3, charge 0; SMILES C[C@@H]([NH3+])C(=O)N[C@H](C)C(=O)[O-]
- ADP [ADP(3−)]: CHEBI:456216; formula C10H12N5O10P2, charge -3; SMILES Nc1ncnc2c1ncn2[C@@H]1O[C@H](COP(=O)([O-])OP(=O)([O-])[O-])[C@@H](O)[C@H]1O
- phosphate [hydrogenphosphate]: CHEBI:43474; formula HO4P, charge -2; SMILES O=P([O-])([O-])O
- H(+) [hydron]: CHEBI:15378; formula H, charge 1; SMILES [H+]
Reaction SMILES (left to right): C[C@@H]([NH3+])C(=O)[O-].C[C@@H]([NH3+])C(=O)[O-].NC1=NC=NC2=C1N=CN2[C@@H]1O[C@H](COP(=O)([O-])OP(=O)([O-])OP(=O)([O-])[O-])[C@@H](O)[C@H]1O>>C[C@@H]([NH3+])C(=O)N[C@H](C)C(=O)[O-].NC1=NC=NC2=C1N=CN2[C@@H]1O[C@H](COP(=O)([O-])OP(=O)([O-])[O-])[C@@H](O)[C@H]1O.O=P([O-])([O-])O.[H+]
Status: approved, chemically balanced.
Gene Ontology function: GO:0008716 D-alanine-D-alanine ligase activity
Cross-references: EcoCyc DALADALALIG-RXN; MetaCyc DALADALALIG-RXN; KEGG R01150

Enzymes curated in Swiss-Prot (587 proteins, 569 organisms):
- Escherichia coli (strain K12): ddlB, D-alanine--D-alanine ligase B (P07862; experimental; PMID:1554356); ddlA, D-alanine--D-alanine ligase A (P0A6J8; experimental; PMID:1993184)
- Mycobacterium tuberculosis (strain ATCC 25618 / H37Rv): ddl, D-alanine--D-alanine ligase (P9WP31; experimental; PMID:20956591, PMID:23286234)
- Acaryochloris marina (strain MBIC 11017): ddl, D-alanine--D-alanine ligase (B0CEL5; by sequence model)
- Acetivibrio thermocellus (strain ATCC 27405 / DSM 1237 / JCM 9322 / NBRC 103400 / NCIMB 10682 / NRRL B-4536 / VPI 7372) (Clostridium thermocellum): ddl, D-alanine--D-alanine ligase (A3DGS7; by sequence model)
- Acidiphilium cryptum (strain JF-5): ddl, D-alanine--D-alanine ligase (A5FUL3; by sequence model)
- Acidovorax ebreus (strain TPSY) (Diaphorobacter sp. (strain TPSY)): ddl, D-alanine--D-alanine ligase (B9MFR0; by sequence model)
- Acidovorax sp. (strain JS42): ddl, D-alanine--D-alanine ligase (A1WC04; by sequence model)
- Acinetobacter baumannii (strain AB0057): ddl, D-alanine--D-alanine ligase (B7ICE3; by sequence model)
- Acinetobacter baumannii (strain AB307-0294): ddl, D-alanine--D-alanine ligase (B7GV75; by sequence model)
- Acinetobacter baumannii (strain ACICU): ddl, D-alanine--D-alanine ligase (B2I1J3; by sequence model)
- Acinetobacter baumannii (strain ATCC 17978 / DSM 105126 / CIP 53.77 / LMG 1025 / NCDC KC755 / 5377): ddl, D-alanine--D-alanine ligase (A3M9X9; by sequence model)
- Acinetobacter baumannii (strain AYE): ddl, D-alanine--D-alanine ligase (B0V9F7; by sequence model)
- Acinetobacter baumannii (strain SDF): ddl, D-alanine--D-alanine ligase (B0VNZ7; by sequence model)
- Acinetobacter baylyi (strain ATCC 33305 / BD413 / ADP1): ddl, D-alanine--D-alanine ligase (Q6F705; by sequence model)
- Actinobacillus pleuropneumoniae serotype 3 (strain JL03): ddl, D-alanine--D-alanine ligase (B0BRH9; by sequence model)
- Actinobacillus pleuropneumoniae serotype 5b (strain L20): ddl, D-alanine--D-alanine ligase (A3MY92; by sequence model)
- Actinobacillus pleuropneumoniae serotype 7 (strain AP76): ddl, D-alanine--D-alanine ligase (B3GZL0; by sequence model)
- Actinobacillus succinogenes (strain ATCC 55618 / DSM 22257 / CCUG 43843 / 130Z): ddl, D-alanine--D-alanine ligase (A6VQN1; by sequence model)
- Aeromonas hydrophila subsp. hydrophila (strain ATCC 7966 / DSM 30187 / BCRC 13018 / CCUG 14551 / JCM 1027 / KCTC 2358 / NCIMB 9240 / NCTC 8049): ddl, D-alanine--D-alanine ligase (A0KKW8; by sequence model)
- Aeromonas salmonicida (strain A449): ddl, D-alanine--D-alanine ligase (A4SN40; by sequence model)
- Afipia carboxidovorans (strain ATCC 49405 / DSM 1227 / KCTC 32145 / OM5) (Oligotropha carboxidovorans): ddl, D-alanine--D-alanine ligase (B6JB38; by sequence model)
- Agrobacterium fabrum (strain C58 / ATCC 33970) (Agrobacterium tumefaciens (strain C58)): ddl, D-alanine--D-alanine ligase (Q8UDN3; by sequence model)
- Albidiferax ferrireducens (strain ATCC BAA-621 / DSM 15236 / T118) (Rhodoferax ferrireducens): ddl, D-alanine--D-alanine ligase (Q21SX1; by sequence model)
- Alcanivorax borkumensis (strain ATCC 700651 / DSM 11573 / NCIMB 13689 / SK2): ddl, D-alanine--D-alanine ligase (Q0VS00; by sequence model)
- Aliivibrio fischeri (strain ATCC 700601 / ES114) (Vibrio fischeri): ddl, D-alanine--D-alanine ligase (Q5E006; by sequence model)
- Aliivibrio fischeri (strain MJ11) (Vibrio fischeri): ddl, D-alanine--D-alanine ligase (B5ETW5; by sequence model)
- Alkalilimnicola ehrlichii (strain ATCC BAA-1101 / DSM 17681 / MLHE-1): ddl, D-alanine--D-alanine ligase (Q0A6K5; by sequence model)
- Anaeromyxobacter dehalogenans (strain 2CP-C): ddl, D-alanine--D-alanine ligase (Q2IG33; by sequence model)
- Anaeromyxobacter dehalogenans (strain ATCC BAA-258 / DSM 21875 / 2CP-1): ddl, D-alanine--D-alanine ligase (B8J8F1; by sequence model)
- Anaeromyxobacter sp. (strain Fw109-5): ddl, D-alanine--D-alanine ligase (A7HH70; by sequence model)
- Anaeromyxobacter sp. (strain K): ddl, D-alanine--D-alanine ligase (B4UES4; by sequence model)
- Anaplasma centrale: ddl, D-alanine--D-alanine ligase (P35660)
- Anaplasma marginale (strain Florida): ddl, D-alanine--D-alanine ligase (B9KHS3; by sequence model)
- Anaplasma marginale (strain St. Maries): ddl, D-alanine--D-alanine ligase (Q5PBK2; by sequence model)
- Aquifex aeolicus (strain VF5): ddl, D-alanine--D-alanine ligase (O66806; by sequence model)
- Aromatoleum aromaticum (strain DSM 19018 / LMG 30748 / EbN1) (Azoarcus sp. (strain EbN1)): ddl, D-alanine--D-alanine ligase (Q5P6Z8; by sequence model)
- Arthrobacter sp. (strain FB24): ddl, D-alanine--D-alanine ligase (A0JXX3; by sequence model)
- Azoarcus olearius: ddl, D-alanine--D-alanine ligase (A1K3U8; by sequence model)
- Azobacteroides pseudotrichonymphae genomovar. CFP2: ddl, D-alanine--D-alanine ligase (B6YQA7; by sequence model)
- Azorhizobium caulinodans (strain ATCC 43989 / DSM 5975 / JCM 20966 / LMG 6465 / NBRC 14845 / NCIMB 13405 / ORS 571): ddl, D-alanine--D-alanine ligase (A8HZA8; by sequence model)
- Bacillus anthracis: ddl, D-alanine--D-alanine ligase (Q81Q29; by sequence model)
- Bacillus anthracis (strain A0248): ddl, D-alanine--D-alanine ligase (C3PB71; by sequence model)
- Bacillus anthracis (strain CDC 684 / NRRL 3495): ddl, D-alanine--D-alanine ligase (C3LHM9; by sequence model)
- Bacillus cereus (strain ATCC 14579 / DSM 31 / CCUG 7414 / JCM 2152 / NBRC 15305 / NCIMB 9373 / NCTC 2599 / NRRL B-3711): ddlA, D-alanine--D-alanine ligase A (Q81D33; by sequence model); ddlB, D-alanine--D-alanine ligase B (Q81IU1; by sequence model)
- Bacillus cytotoxicus (strain DSM 22905 / CIP 110041 / 391-98 / NVH 391-98): ddl, D-alanine--D-alanine ligase (A7GKE0; by sequence model)
- Bacillus licheniformis (strain ATCC 14580 / DSM 13 / JCM 2505 / CCUG 7422 / NBRC 12200 / NCIMB 9375 / NCTC 10341 / NRRL NRS-1264 / Gibson 46): ddl, D-alanine--D-alanine ligase (Q65N65; by sequence model)
- Bacillus pumilus (strain SAFR-032): ddl, D-alanine--D-alanine ligase (A8FA55; by sequence model)
- Bacillus subtilis (strain 168): ddl, D-alanine--D-alanine ligase (P96612; by sequence model)
- Bacillus velezensis (strain DSM 23117 / BGSC 10A6 / LMG 26770 / FZB42) (Bacillus amyloliquefaciens subsp. plantarum): ddl, D-alanine--D-alanine ligase (A7Z1L3; by sequence model)
- Bacteroides fragilis (strain ATCC 25285 / DSM 2151 / CCUG 4856 / JCM 11019 / LMG 10263 / NCTC 9343 / Onslow / VPI 2553 / EN-2): ddl, D-alanine--D-alanine ligase (Q5LI31; by sequence model)
- Bacteroides fragilis (strain YCH46): ddl, D-alanine--D-alanine ligase (Q64Z37; by sequence model)
- Bacteroides thetaiotaomicron (strain ATCC 29148 / DSM 2079 / JCM 5827 / CCUG 10774 / NCTC 10582 / VPI-5482 / E50): ddl, D-alanine--D-alanine ligase (Q8A1F3; by sequence model)
- Bartonella bacilliformis (strain ATCC 35685 / KC583 / Herrer 020/F12,63): ddl, D-alanine--D-alanine ligase (A1UTC2; by sequence model)
- Bartonella henselae (strain ATCC 49882 / DSM 28221 / CCUG 30454 / Houston 1) (Rochalimaea henselae): ddl, D-alanine--D-alanine ligase (Q6G2Q8; by sequence model)
- Bartonella quintana (strain Toulouse) (Rochalimaea quintana): ddl, D-alanine--D-alanine ligase (Q6FZ74; by sequence model)
- Bartonella tribocorum (strain DSM 28219 / CCUG 45778 / CIP 105476 / IBS 506): ddl, D-alanine--D-alanine ligase (A9IWA2; by sequence model)
- Baumannia cicadellinicola subsp. Homalodisca coagulata: ddl, D-alanine--D-alanine ligase (Q1LT82; by sequence model)
- Bdellovibrio bacteriovorus (strain ATCC 15356 / DSM 50701 / NCIMB 9529 / HD100): ddl, D-alanine--D-alanine ligase (Q6MQ94; by sequence model)
- Beijerinckia indica subsp. indica (strain ATCC 9039 / DSM 1715 / NCIMB 8712): ddl, D-alanine--D-alanine ligase (B2IGG3; by sequence model)
- Bifidobacterium adolescentis (strain ATCC 15703 / DSM 20083 / NCTC 11814 / E194a): ddl, D-alanine--D-alanine ligase (A0ZZT4; by sequence model)
- Bifidobacterium animalis subsp. lactis (strain AD011): ddl, D-alanine--D-alanine ligase (B8DVN7; by sequence model)
- Bifidobacterium longum (strain DJO10A): ddl, D-alanine--D-alanine ligase (B3DTT9; by sequence model)
- Bifidobacterium longum (strain NCC 2705): ddl, D-alanine--D-alanine ligase (Q8G7C4; by sequence model)
- Bifidobacterium longum subsp. infantis (strain ATCC 15697 / DSM 20088 / JCM 1222 / NCTC 11817 / S12): ddl, D-alanine--D-alanine ligase (B7GU04; by sequence model)
- Blochmanniella floridana: ddl, D-alanine--D-alanine ligase (Q7VRX1; by sequence model)
- Blochmanniella pennsylvanica (strain BPEN): ddl, D-alanine--D-alanine ligase (Q492J5; by sequence model)
- Bordetella avium (strain 197N): ddl, D-alanine--D-alanine ligase (Q2KVG4; by sequence model)
- Bordetella bronchiseptica (strain ATCC BAA-588 / NCTC 13252 / RB50) (Alcaligenes bronchisepticus): ddl, D-alanine--D-alanine ligase (Q7WFS4; by sequence model)
- Bordetella parapertussis (strain 12822 / ATCC BAA-587 / NCTC 13253): ddl, D-alanine--D-alanine ligase (Q7W4B6; by sequence model)
- Bordetella pertussis (strain Tohama I / ATCC BAA-589 / NCTC 13251): ddl, D-alanine--D-alanine ligase (Q7VUQ5; by sequence model)
- Bordetella petrii (strain ATCC BAA-461 / DSM 12804 / CCUG 43448 / CIP 107267 / Se-1111R): ddl, D-alanine--D-alanine ligase (A9I4V9; by sequence model)
- Borrelia duttonii (strain Ly): ddl, D-alanine--D-alanine ligase (B5RL25; by sequence model)
- Borrelia garinii subsp. bavariensis (strain ATCC BAA-2496 / DSM 23469 / PBi) (Borreliella bavariensis): ddl, D-alanine--D-alanine ligase (Q662G4; by sequence model)
- Borrelia hermsii (strain HS1 / DAH): ddl, D-alanine--D-alanine ligase (B2RZR0; by sequence model)
- Borrelia recurrentis (strain A1): ddl, D-alanine--D-alanine ligase (B5RR18; by sequence model)
- Borrelia turicatae (strain 91E135): ddl, D-alanine--D-alanine ligase (A1QYZ4; by sequence model)
- Borreliella afzelii (strain PKo) (Borrelia afzelii): ddl, D-alanine--D-alanine ligase (Q0SNW3; by sequence model)
- Borreliella burgdorferi (strain ATCC 35210 / DSM 4680 / CIP 102532 / B31) (Borrelia burgdorferi): ddl, D-alanine--D-alanine ligase (O51218; by sequence model)
- Borreliella burgdorferi (strain ZS7) (Borrelia burgdorferi): ddl, D-alanine--D-alanine ligase (B7J1D2; by sequence model)
- Bradyrhizobium diazoefficiens (strain JCM 10833 / BCRC 13528 / IAM 13628 / NBRC 14792 / USDA 110): ddlA, D-alanine--D-alanine ligase A (Q89GA7; by sequence model); ddlA, D-alanine--D-alanine ligase B (Q89PS5; by sequence model)
- Bradyrhizobium sp. (strain BTAi1 / ATCC BAA-1182): ddl, D-alanine--D-alanine ligase (A5EMF5; by sequence model)
- Bradyrhizobium sp. (strain ORS 278): ddl, D-alanine--D-alanine ligase (A4YRU4; by sequence model)
- Brucella anthropi (strain ATCC 49188 / DSM 6882 / CCUG 24695 / JCM 21032 / LMG 3331 / NBRC 15819 / NCTC 12168 / Alc 37) (Ochrobactrum anthropi): ddl, D-alanine--D-alanine ligase (A6WZQ9; by sequence model)
- Brucella melitensis biotype 1 (strain ATCC 23456 / CCUG 17765 / NCTC 10094 / 16M): ddlA, D-alanine--D-alanine ligase A (Q8YHR9; by sequence model); ddlB, D-alanine--D-alanine ligase B (Q8YI63; by sequence model)
- Brucella suis biovar 1 (strain 1330): ddlB, D-alanine--D-alanine ligase B (Q8FZP5; by sequence model); ddlA, D-alanine--D-alanine ligase A (Q8G044; by sequence model)
- Buchnera aphidicola subsp. Baizongia pistaciae (strain Bp): ddl, D-alanine--D-alanine ligase (P59435; by sequence model)
- Buchnera aphidicola subsp. Schizaphis graminum (strain Sg): ddl, D-alanine--D-alanine ligase (O51927; by sequence model)
- Burkholderia ambifaria (strain ATCC BAA-244 / DSM 16087 / CCUG 44356 / LMG 19182 / AMMD) (Burkholderia cepacia (strain AMMD)): ddl, D-alanine--D-alanine ligase (Q0BIJ9; by sequence model)
- Burkholderia ambifaria (strain MC40-6): ddl, D-alanine--D-alanine ligase (B1YSS6; by sequence model)
- Burkholderia cenocepacia (strain ATCC BAA-245 / DSM 16553 / LMG 16656 / NCTC 13227 / J2315 / CF5610) (Burkholderia cepacia (strain J2315)): ddl, D-alanine--D-alanine ligase (B4E6J0; by sequence model)
- Burkholderia cenocepacia (strain HI2424): ddl, D-alanine--D-alanine ligase (A0K488; by sequence model)
- Burkholderia mallei (strain ATCC 23344): ddl, D-alanine--D-alanine ligase (Q62GS9; by sequence model)
- Burkholderia mallei (strain NCTC 10229): ddl, D-alanine--D-alanine ligase (A2S5U3; by sequence model)
- Burkholderia mallei (strain NCTC 10247): ddl, D-alanine--D-alanine ligase (A3MR65; by sequence model)
- Burkholderia mallei (strain SAVP1): ddl, D-alanine--D-alanine ligase (A1V0R6; by sequence model)
- Burkholderia multivorans (strain ATCC 17616 / 249): ddl, D-alanine--D-alanine ligase (A9AI94; by sequence model)
- Burkholderia orbicola (strain AU 1054): ddl, D-alanine--D-alanine ligase (Q1BZG1; by sequence model)
- Burkholderia orbicola (strain MC0-3): ddl, D-alanine--D-alanine ligase (B1JV80; by sequence model)
- Burkholderia pseudomallei (strain 1106a): ddl, D-alanine--D-alanine ligase (A3NZL3; by sequence model)
- Burkholderia pseudomallei (strain 1710b): ddl, D-alanine--D-alanine ligase (Q3JNE1; by sequence model)
- Burkholderia pseudomallei (strain 668): ddl, D-alanine--D-alanine ligase (A3NDW2; by sequence model)
- Burkholderia pseudomallei (strain K96243): ddl, D-alanine--D-alanine ligase (Q63QJ9; by sequence model)
- Burkholderia thailandensis (strain ATCC 700388 / DSM 13276 / CCUG 48851 / CIP 106301 / E264): ddl, D-alanine--D-alanine ligase (Q2SZI1; by sequence model)
- Burkholderia vietnamiensis (strain G4 / LMG 22486) (Burkholderia cepacia (strain R1808)): ddl, D-alanine--D-alanine ligase (A4JB96; by sequence model)
- Caldanaerobacter subterraneus subsp. tengcongensis (strain DSM 15242 / JCM 11007 / NBRC 100824 / MB4) (Thermoanaerobacter tengcongensis): ddl, D-alanine--D-alanine ligase (Q8R778; by sequence model)
- Caldicellulosiruptor bescii (strain ATCC BAA-1888 / DSM 6725 / KCTC 15123 / Z-1320) (Anaerocellum thermophilum): ddl, D-alanine--D-alanine ligase (B9MLC6; by sequence model)
- Caldicellulosiruptor saccharolyticus (strain ATCC 43494 / DSM 8903 / Tp8T 6331): ddl, D-alanine--D-alanine ligase (A4XJ89; by sequence model)
- Campylobacter concisus (strain 13826): ddl, D-alanine--D-alanine ligase (A8Z6L3; by sequence model)
- Campylobacter jejuni (strain RM1221): ddl, D-alanine--D-alanine ligase (Q5HUZ4; by sequence model)
- Campylobacter jejuni subsp. doylei (strain ATCC BAA-1458 / RM4099 / 269.97): ddl, D-alanine--D-alanine ligase (A7H451; by sequence model)
- Campylobacter jejuni subsp. jejuni serotype O:2 (strain ATCC 700819 / NCTC 11168): ddl, D-alanine--D-alanine ligase (Q9PPC2; by sequence model)
- Campylobacter jejuni subsp. jejuni serotype O:23/36 (strain 81-176): ddl, D-alanine--D-alanine ligase (A1VZE6; by sequence model)
- Campylobacter jejuni subsp. jejuni serotype O:6 (strain 81116 / NCTC 11828): ddl, D-alanine--D-alanine ligase (A8FLL1; by sequence model)
- Campylobacter lari (strain RM2100 / D67 / ATCC BAA-1060): ddl, D-alanine--D-alanine ligase (B9KFX8; by sequence model)
- Carboxydothermus hydrogenoformans (strain ATCC BAA-161 / DSM 6008 / Z-2901): ddl, D-alanine--D-alanine ligase (Q3ACF5; by sequence model)
- Caulobacter sp. (strain K31): ddl, D-alanine--D-alanine ligase (B0T824; by sequence model)
- Caulobacter vibrioides (strain ATCC 19089 / CIP 103742 / CB 15) (Caulobacter crescentus): ddl, D-alanine--D-alanine ligase (Q9A5A9; by sequence model)
- Cereibacter sphaeroides (strain ATCC 17023 / DSM 158 / JCM 6121 / CCUG 31486 / LMG 2827 / NBRC 12203 / NCIMB 8253 / ATH 2.4.1.) (Rhodobacter sphaeroides): ddl, D-alanine--D-alanine ligase (Q3J4L8; by sequence model)
- Cereibacter sphaeroides (strain ATCC 17025 / ATH 2.4.3) (Rhodobacter sphaeroides): ddl, D-alanine--D-alanine ligase (A4WQD9; by sequence model)
- Cereibacter sphaeroides (strain ATCC 17029 / ATH 2.4.9) (Rhodobacter sphaeroides): ddl, D-alanine--D-alanine ligase (A3PHT2; by sequence model)
- Chelativorans sp. (strain BNC1): ddl, D-alanine--D-alanine ligase (Q11GS8; by sequence model)
- Chlamydia caviae (strain ATCC VR-813 / DSM 19441 / 03DC25 / GPIC) (Chlamydophila caviae): murC/ddlA, Bifunctional enzyme MurC/Ddl (Q821S4)
- Chlamydia muridarum (strain MoPn / Nigg): murC/ddl, Bifunctional enzyme MurC/Ddl (Q9PLG1)
- Chlamydia pneumoniae (Chlamydophila pneumoniae): murC/ddl, Bifunctional enzyme MurC/Ddl (Q9Z701)
- Chlamydia trachomatis serovar D (strain ATCC VR-885 / DSM 19411 / UW-3/Cx): murC/ddl, Bifunctional enzyme MurC/Ddl (O84767)
- Chlorobaculum parvum (strain DSM 263 / NCIMB 8327) (Chlorobium vibrioforme subsp. thiosulfatophilum): ddl, D-alanine--D-alanine ligase (B3QMS4; by sequence model)
- Chlorobaculum tepidum (strain ATCC 49652 / DSM 12025 / NBRC 103806 / TLS) (Chlorobium tepidum): ddl, D-alanine--D-alanine ligase (Q8KCR8; by sequence model)
- Chlorobium chlorochromatii (strain CaD3): ddl, D-alanine--D-alanine ligase (Q3AS55; by sequence model)
- Chlorobium limicola (strain DSM 245 / NBRC 103803 / 6330): ddl, D-alanine--D-alanine ligase (B3EDF4; by sequence model)
- Chlorobium luteolum (strain DSM 273 / BCRC 81028 / 2530) (Pelodictyon luteolum): ddl, D-alanine--D-alanine ligase (Q3B391; by sequence model)
- Chlorobium phaeobacteroides (strain BS1): ddl, D-alanine--D-alanine ligase (B3EQ14; by sequence model)
- Chlorobium phaeobacteroides (strain DSM 266 / SMG 266 / 2430): ddl, D-alanine--D-alanine ligase (A1BH06; by sequence model)
- Chlorobium phaeovibrioides (strain DSM 265 / 1930) (Prosthecochloris vibrioformis (strain DSM 265)): ddl, D-alanine--D-alanine ligase (A4SE28; by sequence model)
- Chloroherpeton thalassium (strain ATCC 35110 / GB-78): ddl, D-alanine--D-alanine ligase (B3QU24; by sequence model)
- Christiangramia forsetii (strain DSM 17595 / CGMCC 1.15422 / KT0803) (Gramella forsetii): ddl, D-alanine--D-alanine ligase (A0M4U5; by sequence model)
- Chromobacterium violaceum (strain ATCC 12472 / DSM 30191 / JCM 1249 / CCUG 213 / NBRC 12614 / NCIMB 9131 / NCTC 9757 / MK): ddlB, D-alanine--D-alanine ligase B (Q7NQ01; by sequence model); ddlA, D-alanine--D-alanine ligase A (Q7NV72; by sequence model)
- Chromohalobacter israelensis (strain ATCC BAA-138 / DSM 3043 / CIP 106854 / NCIMB 13768 / 1H11) (Chromohalobacter salexigens): ddl, D-alanine--D-alanine ligase (Q1QVG9; by sequence model)
- Citrifermentans bemidjiense (strain ATCC BAA-1014 / DSM 16622 / JCM 12645 / Bem) (Geobacter bemidjiensis): ddl, D-alanine--D-alanine ligase (B5EBQ4; by sequence model)
- Clostridium acetobutylicum (strain ATCC 824 / DSM 792 / JCM 1419 / IAM 19013 / LMG 5710 / NBRC 13948 / NRRL B-527 / VKM B-1787 / 2291 / W): ddl, D-alanine--D-alanine ligase (Q97F58; by sequence model)
- Clostridium beijerinckii (strain ATCC 51743 / NCIMB 8052) (Clostridium acetobutylicum): ddl, D-alanine--D-alanine ligase (A6LQY8; by sequence model)
- Clostridium botulinum (strain 657 / Type Ba4): ddl, D-alanine--D-alanine ligase (C3L065; by sequence model)
- Clostridium botulinum (strain ATCC 19397 / Type A): ddl, D-alanine--D-alanine ligase (A7FPH8; by sequence model)
- Clostridium botulinum (strain Alaska E43 / Type E3): ddl, D-alanine--D-alanine ligase (B2UY33; by sequence model)
- Clostridium botulinum (strain Eklund 17B / Type B): ddl, D-alanine--D-alanine ligase (B2TPY4; by sequence model)
- Clostridium botulinum (strain Hall / ATCC 3502 / NCTC 13319 / Type A): ddl, D-alanine--D-alanine ligase (A5HYZ6; by sequence model)
- Clostridium botulinum (strain Kyoto / Type A2): ddl, D-alanine--D-alanine ligase (C1FSC4; by sequence model)
- Clostridium botulinum (strain Langeland / NCTC 10281 / Type F): ddl, D-alanine--D-alanine ligase (A7GAL4; by sequence model)
- Clostridium botulinum (strain Loch Maree / Type A3): ddl, D-alanine--D-alanine ligase (B1KV16; by sequence model)
- Clostridium botulinum (strain Okra / Type B1): ddl, D-alanine--D-alanine ligase (B1IEG9; by sequence model)
- Clostridium kluyveri (strain ATCC 8527 / DSM 555 / NBRC 12016 / NCIMB 10680 / K1): ddl, D-alanine--D-alanine ligase (A5N1C9; by sequence model)
- Clostridium kluyveri (strain NBRC 12016): ddl, D-alanine--D-alanine ligase (B9E560; by sequence model)
- Clostridium novyi (strain NT): ddl, D-alanine--D-alanine ligase (A0Q323; by sequence model)
- Clostridium perfringens (strain 13 / Type A): ddlA, D-alanine--D-alanine ligase A (Q8XKS9; by sequence model); ddlB, D-alanine--D-alanine ligase B (Q8XM71; by sequence model)
- Clostridium perfringens (strain SM101 / Type A): ddl, D-alanine--D-alanine ligase (Q0STC3; by sequence model)
- Clostridium tetani (strain Massachusetts / E88): ddlA, D-alanine--D-alanine ligase A (Q897P8; by sequence model); ddlB, D-alanine--D-alanine ligase B (Q898Z5; by sequence model)
- Colwellia psychrerythraea (strain 34H / ATCC BAA-681) (Vibrio psychroerythus): ddl, D-alanine--D-alanine ligase (Q47VR1; by sequence model)
- Coprothermobacter proteolyticus (strain ATCC 35245 / DSM 5265 / OCM 4 / BT): ddl, D-alanine--D-alanine ligase (B5Y8C8; by sequence model)
- Corynebacterium aurimucosum (strain ATCC 700975 / DSM 44827 / CIP 107346 / CN-1) (Corynebacterium nigricans): ddl, D-alanine--D-alanine ligase (C3PFZ9; by sequence model)
- Corynebacterium diphtheriae (strain ATCC 700971 / NCTC 13129 / Biotype gravis): ddl, D-alanine--D-alanine ligase (Q6NHK6; by sequence model)
- Corynebacterium efficiens (strain DSM 44549 / YS-314 / AJ 12310 / JCM 11189 / NBRC 100395): ddl, D-alanine--D-alanine ligase (Q8FPQ9; by sequence model)
- Corynebacterium glutamicum (strain ATCC 13032 / DSM 20300 / JCM 1318 / BCRC 11384 / CCUG 27702 / LMG 3730 / NBRC 12168 / NCIMB 10025 / NRRL B-2784 / 534): ddl, D-alanine--D-alanine ligase (Q8NQV2; by sequence model)
- Corynebacterium glutamicum (strain R): ddl, D-alanine--D-alanine ligase (A4QDT4; by sequence model)
- Corynebacterium jeikeium (strain K411): ddl, D-alanine--D-alanine ligase (Q4JUX6; by sequence model)
- Corynebacterium urealyticum (strain ATCC 43042 / DSM 7109): ddl, D-alanine--D-alanine ligase (B1VG49; by sequence model)
- Coxiella burnetii (strain CbuK_Q154) (Coxiella burnetii (strain Q154)): ddl, D-alanine--D-alanine ligase (B6J7Z1; by sequence model)
- Coxiella burnetii (strain Dugway 5J108-111): ddl, D-alanine--D-alanine ligase (A9KGD2; by sequence model)
- Coxiella burnetii (strain RSA 331 / Henzerling II): ddl, D-alanine--D-alanine ligase (A9N8L3; by sequence model)
- Coxiella burnetii (strain RSA 493 / Nine Mile phase I): ddl, D-alanine--D-alanine ligase (Q83BZ9; by sequence model)
- Cupriavidus metallidurans (strain ATCC 43123 / DSM 2839 / NBRC 102507 / CH34) (Ralstonia metallidurans): ddl, D-alanine--D-alanine ligase (Q1LIM8; by sequence model)
- Cupriavidus necator (strain ATCC 17699 / DSM 428 / KCTC 22496 / NCIMB 10442 / H16 / Stanier 337) (Ralstonia eutropha): ddl, D-alanine--D-alanine ligase (Q0K6M6; by sequence model)
- Cupriavidus pinatubonensis (strain JMP 134 / LMG 1197) (Cupriavidus necator (strain JMP 134)): ddl, D-alanine--D-alanine ligase (Q46WZ6; by sequence model)
- Cupriavidus taiwanensis (strain DSM 17343 / BCRC 17206 / CCUG 44338 / CIP 107171 / LMG 19424 / R1) (Ralstonia taiwanensis (strain LMG 19424)): ddl, D-alanine--D-alanine ligase (B3R6V7; by sequence model)
- Dechloromonas aromatica (strain RCB): ddl, D-alanine--D-alanine ligase (Q47AA6; by sequence model)
- Deinococcus geothermalis (strain DSM 11300 / CIP 105573 / AG-3a): ddl, D-alanine--D-alanine ligase (Q1IWG9; by sequence model)
- Deinococcus radiodurans (strain ATCC 13939 / DSM 20539 / JCM 16871 / CCUG 27074 / LMG 4051 / NBRC 15346 / NCIMB 9279 / VKM B-1422 / R1): ddl, D-alanine--D-alanine ligase (Q9RXF1; by sequence model)
- Delftia acidovorans (strain DSM 14801 / SPH-1): ddl, D-alanine--D-alanine ligase (A9BUK8; by sequence model)
- Desulforamulus reducens (strain ATCC BAA-1160 / DSM 100696 / MI-1) (Desulfotomaculum reducens): ddl, D-alanine--D-alanine ligase (A4J5G8; by sequence model)
- Desulforudis audaxviator (strain MP104C): ddl, D-alanine--D-alanine ligase (B1I3W6; by sequence model)
- Desulfotalea psychrophila (strain LSv54 / DSM 12343): ddl, D-alanine--D-alanine ligase (Q6ASD8; by sequence model)
- Desulfovibrio desulfuricans (strain ATCC 27774 / DSM 6949 / MB): ddl, D-alanine--D-alanine ligase (B8IZ52; by sequence model)
- Dichelobacter nodosus (strain VCS1703A): ddl, D-alanine--D-alanine ligase (A5EY21; by sequence model)
- Dinoroseobacter shibae (strain DSM 16493 / NCIMB 14021 / DFL 12): ddl, D-alanine--D-alanine ligase (A8LS60; by sequence model)
- Ectopseudomonas mendocina (strain ymp) (Pseudomonas mendocina): ddl, D-alanine--D-alanine ligase (A4XQS6; by sequence model)
- Enterococcus faecalis (strain ATCC 700802 / V583): ddl, D-alanine--D-alanine ligase (Q47758)
- Enterococcus gallinarum: ddl, D-alanine--D-alanine ligase (Q47823)
- Enterococcus hirae (strain ATCC 9790 / DSM 20160 / JCM 8729 / LMG 6399 / NBRC 3181 / NCIMB 6459 / NCDO 1258 / NCTC 12367 / WDCM 00089 / R): ddl, D-alanine--D-alanine ligase (Q47827; by sequence model)
- Erwinia tasmaniensis (strain DSM 17950 / CFBP 7177 / CIP 109463 / NCPPB 4357 / Et1/99): ddl, D-alanine--D-alanine ligase (B2VD93; by sequence model)
- Erythrobacter litoralis (strain HTCC2594): ddl, D-alanine--D-alanine ligase (Q2NCY7; by sequence model)
- Escherichia coli O157:H7: ddlA, D-alanine--D-alanine ligase A (P0A6J9); ddlB, D-alanine--D-alanine ligase B (Q8X9Y6)
- Escherichia coli O6:H1 (strain CFT073 / ATCC 700928 / UPEC): ddlA, D-alanine--D-alanine ligase A (Q8FKE3; by sequence model); ddlB, D-alanine--D-alanine ligase B (Q8FL63; by sequence model)
- Fervidobacterium nodosum (strain ATCC 35602 / DSM 5306 / Rt17-B1): ddl, D-alanine--D-alanine ligase (A7HNE8; by sequence model)
- Finegoldia magna (strain ATCC 29328 / DSM 20472 / WAL 2508) (Peptostreptococcus magnus): ddl, D-alanine--D-alanine ligase (B0S093; by sequence model)
- Flavobacterium johnsoniae (strain ATCC 17061 / DSM 2064 / JCM 8514 / BCRC 14874 / CCUG 350202 / NBRC 14942 / NCIMB 11054 / UW101) (Cytophaga johnsonae): ddl, D-alanine--D-alanine ligase (A5FGN3; by sequence model)
- Flavobacterium psychrophilum (strain ATCC 49511 / DSM 21280 / CIP 103535 / JIP02/86): ddl, D-alanine--D-alanine ligase (A6GXD5; by sequence model)
- Francisella philomiragia subsp. philomiragia (strain ATCC 25017 / CCUG 19701 / FSC 153 / O#319-036): ddl, D-alanine--D-alanine ligase (B0TVX5; by sequence model)
- Francisella tularensis subsp. holarctica (strain FTNF002-00 / FTA): ddl, D-alanine--D-alanine ligase (A7NET9; by sequence model)
- Francisella tularensis subsp. holarctica (strain LVS): ddl, D-alanine--D-alanine ligase (Q2A182; by sequence model)
- Francisella tularensis subsp. holarctica (strain OSU18): ddl, D-alanine--D-alanine ligase (Q0BK01; by sequence model)
- Francisella tularensis subsp. novicida (strain ATCC 15482 / CCUG 33449 / U112): ddl, D-alanine--D-alanine ligase (A0Q4A6; by sequence model)
- Francisella tularensis subsp. tularensis (strain FSC 198): ddl, D-alanine--D-alanine ligase (Q14JP9; by sequence model)
- Francisella tularensis subsp. tularensis (strain SCHU S4 / Schu 4): ddl, D-alanine--D-alanine ligase (Q5NI96; by sequence model)
- Francisella tularensis subsp. tularensis (strain WY96-3418): ddl, D-alanine--D-alanine ligase (A4J053; by sequence model)
- Frankia casuarinae (strain DSM 45818 / CECT 9043 / HFP020203 / CcI3): ddl, D-alanine--D-alanine ligase (Q2J6Y1; by sequence model)
- Fusobacterium nucleatum subsp. nucleatum (strain ATCC 25586 / DSM 15643 / BCRC 10681 / CIP 101130 / JCM 8532 / KCTC 2640 / LMG 13131 / VPI 4355): ddl, D-alanine--D-alanine ligase (Q8RDQ4; by sequence model)
- Geobacillus kaustophilus (strain HTA426): ddl, D-alanine--D-alanine ligase (Q5L3H2; by sequence model)
- Geobacillus thermodenitrificans (strain NG80-2): ddl, D-alanine--D-alanine ligase (A4IJS8; by sequence model)
- Geobacter sp. (strain M21): ddl, D-alanine--D-alanine ligase (C6DZK9; by sequence model)
- Geobacter sulfurreducens (strain ATCC 51573 / DSM 12127 / PCA): ddl, D-alanine--D-alanine ligase (Q748D8; by sequence model)
- Geotalea uraniireducens (strain Rf4) (Geobacter uraniireducens): ddl, D-alanine--D-alanine ligase (A5G8J7; by sequence model)
- Glaesserella parasuis serovar 5 (strain SH0165) (Haemophilus parasuis): ddl, D-alanine--D-alanine ligase (B8F3B8; by sequence model)
- Gloeobacter violaceus (strain ATCC 29082 / PCC 7421): ddl, D-alanine--D-alanine ligase (Q7NNW1; by sequence model)
- Gloeothece citriformis (strain PCC 7424) (Cyanothece sp. (strain PCC 7424)): ddl, D-alanine--D-alanine ligase (B7K991; by sequence model)
- Gluconobacter oxydans (strain 621H) (Gluconobacter suboxydans): ddl, D-alanine--D-alanine ligase (Q5FUJ2; by sequence model)
- Granulibacter bethesdensis (strain ATCC BAA-1260 / CGDNIH1): ddl, D-alanine--D-alanine ligase (Q0BV28; by sequence model)
- Haemophilus ducreyi (strain 35000HP / ATCC 700724): ddl, D-alanine--D-alanine ligase (Q7VMY2; by sequence model)
- Haemophilus influenzae (strain 86-028NP): ddl, D-alanine--D-alanine ligase (Q4QLF6; by sequence model)
- Haemophilus influenzae (strain ATCC 51907 / DSM 11121 / KW20 / Rd): ddl, D-alanine--D-alanine ligase (P44405; by sequence model)
- Haemophilus influenzae (strain PittEE): ddl, D-alanine--D-alanine ligase (A5UCW6; by sequence model)
- Haemophilus influenzae (strain PittGG): ddl, D-alanine--D-alanine ligase (A5UIR4; by sequence model)
- Halalkalibacterium halodurans (strain ATCC BAA-125 / DSM 18197 / FERM 7344 / JCM 9153 / C-125) (Bacillus halodurans): ddl, D-alanine--D-alanine ligase (Q9KCF0; by sequence model)
- Halorhodospira halophila (strain DSM 244 / SL1) (Ectothiorhodospira halophila (strain DSM 244 / SL1)): ddl, D-alanine--D-alanine ligase (A1WYU0; by sequence model)
- Halothermothrix orenii (strain H 168 / OCM 544 / DSM 9562): ddl, D-alanine--D-alanine ligase (B8CWI5; by sequence model)
- Hamiltonella defensa subsp. Acyrthosiphon pisum (strain 5AT): ddl, D-alanine--D-alanine ligase (C4K734; by sequence model)
- Helicobacter acinonychis (strain Sheeba): ddl, D-alanine--D-alanine ligase (Q17XZ1; by sequence model)
- Helicobacter hepaticus (strain ATCC 51449 / 3B1): ddl, D-alanine--D-alanine ligase (Q7VJW2; by sequence model)
- Helicobacter pylori (strain ATCC 700392 / 26695) (Campylobacter pylori): ddl, D-alanine--D-alanine ligase (P56191; by sequence model)
- Helicobacter pylori (strain HPAG1): ddl, D-alanine--D-alanine ligase (Q1CTD3; by sequence model)
- Helicobacter pylori (strain J99 / ATCC 700824) (Campylobacter pylori J99): ddl, D-alanine--D-alanine ligase (Q9ZLA5; by sequence model)
- Helicobacter pylori (strain P12): ddl, D-alanine--D-alanine ligase (B6JLX1; by sequence model)
- Helicobacter pylori (strain Shi470): ddl, D-alanine--D-alanine ligase (B2UT94; by sequence model)
- Heliobacterium modesticaldum (strain ATCC 51547 / Ice1): ddl, D-alanine--D-alanine ligase (B0TAZ6; by sequence model)
- Herminiimonas arsenicoxydans: ddl, D-alanine--D-alanine ligase (A4G8T6; by sequence model)
- Herpetosiphon aurantiacus (strain ATCC 23779 / DSM 785 / 114-95): ddl, D-alanine--D-alanine ligase (A9B406; by sequence model)
- Histophilus somni (strain 129Pt) (Haemophilus somnus): ddl, D-alanine--D-alanine ligase (Q0I1D1; by sequence model)
- Histophilus somni (strain 2336) (Haemophilus somnus): ddl, D-alanine--D-alanine ligase (B0US69; by sequence model)
- Hydrogenovibrio crunogenus (strain DSM 25203 / XCL-2) (Thiomicrospira crunogena): ddl, D-alanine--D-alanine ligase (Q31I42; by sequence model)
- Hyphomonas neptunium (strain ATCC 15444): ddl, D-alanine--D-alanine ligase (Q0C570; by sequence model)
- Idiomarina loihiensis (strain ATCC BAA-735 / DSM 15497 / L2-TR): ddl, D-alanine--D-alanine ligase (Q5R0N1; by sequence model)
- Jannaschia sp. (strain CCS1): ddl, D-alanine--D-alanine ligase (Q28NP2; by sequence model)
- Janthinobacterium sp. (strain Marseille) (Minibacterium massiliensis): ddl, D-alanine--D-alanine ligase (A6T2F6; by sequence model)
- Kineococcus radiotolerans (strain ATCC BAA-149 / DSM 14245 / SRS30216): ddl, D-alanine--D-alanine ligase (A6W7R2; by sequence model)
- Kocuria rhizophila (strain ATCC 9341 / DSM 348 / NBRC 103217 / DC2201): ddl, D-alanine--D-alanine ligase (B2GFL1; by sequence model)
- Lacticaseibacillus casei (strain BL23) (Lactobacillus casei): ddl, D-alanine--D-alanine ligase (B3W7C1; by sequence model)
- Lacticaseibacillus paracasei (strain ATCC 334 / BCRC 17002 / CCUG 31169 / CIP 107868 / KCTC 3260 / NRRL B-441) (Lactobacillus paracasei): ddl, D-alanine--D-alanine ligase (Q03CR5; by sequence model)
- Lactiplantibacillus plantarum (strain ATCC BAA-793 / NCIMB 8826 / WCFS1) (Lactobacillus plantarum): ddl, D-alanine--D-alanine ligase (Q88UV8; by sequence model)
- Lactobacillus acidophilus (strain ATCC 700396 / NCK56 / N2 / NCFM): ddl, D-alanine--D-alanine ligase (Q5FMN6; by sequence model)
- Lactobacillus delbrueckii subsp. bulgaricus (strain ATCC 11842 / DSM 20081 / BCRC 10696 / JCM 1002 / NBRC 13953 / NCIMB 11778 / NCTC 12712 / WDCM 00102 / Lb 14): ddl, D-alanine--D-alanine ligase (Q1G7Q5; by sequence model)
- Lactobacillus delbrueckii subsp. bulgaricus (strain ATCC BAA-365 / Lb-18): ddl, D-alanine--D-alanine ligase (Q04CI2; by sequence model)
- Lactobacillus gasseri (strain ATCC 33323 / DSM 20243 / BCRC 14619 / CIP 102991 / JCM 1131 / KCTC 3163 / NCIMB 11718 / NCTC 13722 / AM63): ddl, D-alanine--D-alanine ligase (Q046V3; by sequence model)
- Lactobacillus helveticus (strain DPC 4571): ddl, D-alanine--D-alanine ligase (A8YWP6; by sequence model)
- Lactobacillus johnsonii (strain CNCM I-12250 / La1 / NCC 533): ddl, D-alanine--D-alanine ligase (Q74LS5; by sequence model)
- Lactococcus lactis subsp. cremoris (strain MG1363): ddl, D-alanine--D-alanine ligase (A2RI72; by sequence model)
- Lactococcus lactis subsp. cremoris (strain SK11): ddl, D-alanine--D-alanine ligase (Q031X8; by sequence model)
- Lactococcus lactis subsp. lactis (strain IL1403) (Streptococcus lactis): ddl, D-alanine--D-alanine ligase (Q9CIL5; by sequence model)
- Laribacter hongkongensis (strain HLHK9): ddl, D-alanine--D-alanine ligase (C1D5L4; by sequence model)
- Latilactobacillus sakei subsp. sakei (strain 23K) (Lactobacillus sakei subsp. sakei): ddl, D-alanine--D-alanine ligase (Q38ZM8; by sequence model)
- Lawsonia intracellularis (strain PHE/MN1-00): ddl, D-alanine--D-alanine ligase (Q1MQJ1; by sequence model)
- Legionella pneumophila (strain Corby): ddl, D-alanine--D-alanine ligase (A5IAW4; by sequence model)
- Legionella pneumophila (strain Lens): ddl, D-alanine--D-alanine ligase (Q5WTI9; by sequence model)
- Legionella pneumophila (strain Paris): ddl, D-alanine--D-alanine ligase (Q5X1S8; by sequence model)
- Legionella pneumophila subsp. pneumophila (strain Philadelphia 1 / ATCC 33152 / DSM 7513): ddl, D-alanine--D-alanine ligase (Q5ZSA7; by sequence model)
- Leptospira biflexa serovar Patoc (strain Patoc 1 / ATCC 23582 / Paris): ddl, D-alanine--D-alanine ligase (B0SS77; by sequence model)
- Leptospira biflexa serovar Patoc (strain Patoc 1 / Ames): ddl, D-alanine--D-alanine ligase (B0S9U5; by sequence model)
- Leptospira borgpetersenii serovar Hardjo-bovis (strain JB197): ddl, D-alanine--D-alanine ligase (Q04RK6; by sequence model)
- Leptospira borgpetersenii serovar Hardjo-bovis (strain L550): ddl, D-alanine--D-alanine ligase (Q052B5; by sequence model)
- Leptospira interrogans serogroup Icterohaemorrhagiae serovar Lai (strain 56601): ddl, D-alanine--D-alanine ligase (Q8F4I2; by sequence model)
- Leptospira interrogans serogroup Icterohaemorrhagiae serovar copenhageni (strain Fiocruz L1-130): ddl, D-alanine--D-alanine ligase (Q72R93; by sequence model)
- Leuconostoc citreum (strain KM20): ddl, D-alanine--D-alanine ligase (B1MWZ3; by sequence model)
- Leuconostoc mesenteroides: ddl, D-alanine--D-alanine ligase (Q48745; by sequence model)
- Leuconostoc mesenteroides subsp. mesenteroides (strain ATCC 8293 / DSM 20343 / BCRC 11652 / CCM 1803 / JCM 6124 / NCDO 523 / NBRC 100496 / NCIMB 8023 / NCTC 12954 / NRRL B-1118 / 37Y): ddl, D-alanine--D-alanine ligase (Q03ZI1; by sequence model)
- Levilactobacillus brevis (strain ATCC 367 / BCRC 12310 / CIP 105137 / JCM 1170 / LMG 11437 / NCIMB 947 / NCTC 947) (Lactobacillus brevis): ddl, D-alanine--D-alanine ligase (Q03QZ9; by sequence model)
- Ligilactobacillus salivarius (strain UCC118) (Lactobacillus salivarius): ddl, D-alanine--D-alanine ligase (Q1WT60; by sequence model)
- Limosilactobacillus fermentum (strain NBRC 3956 / LMG 18251) (Lactobacillus fermentum): ddl, D-alanine--D-alanine ligase (B2GAV5; by sequence model)
- Limosilactobacillus reuteri (strain DSM 20016) (Lactobacillus reuteri): ddl, D-alanine--D-alanine ligase (A5VIS1; by sequence model)
- Listeria innocua serovar 6a (strain ATCC BAA-680 / CLIP 11262): ddl, D-alanine--D-alanine ligase (Q92DG5; by sequence model)
- Listeria monocytogenes serotype 4b (strain F2365): ddl, D-alanine--D-alanine ligase (Q721W2; by sequence model)
